# HrcA regulon

Organism: Desulfovibrio vulgaris Hildenborough
Source: RegPrecise 3
Regulator type: Transcription factor
Regulation mode: repressor
Size: 2 genes in 1 operons
Method: comparative genomics reconstruction; positions are relative to the first gene's start codon

Regulated operons:
- groS-groL. Site: CTGGCACTCATCACAAGAGAGTGCCAA at -69 (score 6.6). Genes: groS (DVU1977): Heat shock protein 60 family co-chaperone GroES; groL (DVU1976): Heat shock protein 60 family chaperone GroEL.

Biological process: Heat shock response
Effector: Heat shock
Regulator family: HrcA
Regulator locus tag: DVU0813
Regulog: HrcA - Desulfovibrionales
